Protoporphyrin-IX biosynthesis in Nocardioides sp. (strain ATCC BAA-499 / JS614)

Class: Porphyrin-containing compound metabolism

Sub-pathway: 5-aminolevulinate from L-glutamyl-tRNA(Glu)
Step 1 of 2: Glutamyl-tRNA reductase 1, gene hemA1 (Noca_0494), UniProt A1SE01, EC 1.2.1.70
  (S)-4-amino-5-oxopentanoate + tRNA(Glu) + NADP(+) = L-glutamyl-tRNA(Glu) + NADPH + H(+) [RHEA:12344]
  Evidence for the pathway: by sequence model
Step 1 of 2: Glutamyl-tRNA reductase 2, gene hemA2 (Noca_1962), UniProt A1SI37, EC 1.2.1.70
  (S)-4-amino-5-oxopentanoate + tRNA(Glu) + NADP(+) = L-glutamyl-tRNA(Glu) + NADPH + H(+) [RHEA:12344]
  Function: Catalyzes the NADPH-dependent reduction of glutamyl-tRNA(Glu) to glutamate 1-semialdehyde (GSA).
  Evidence for the pathway: by sequence model
Step 2 of 2: Glutamate-1-semialdehyde 2,1-aminomutase, gene hemL (Noca_0499), UniProt A1SE06, EC 5.4.3.8
  (S)-4-amino-5-oxopentanoate = 5-aminolevulinate [RHEA:14265]
  Cofactors: pyridoxal 5'-phosphate
  Location: Cytoplasm
  Evidence for the pathway: by sequence model

Sub-pathway: coproporphyrinogen-III from 5-aminolevulinate
Step 4 of 4: Uroporphyrinogen decarboxylase, gene hemE (Noca_3674), UniProt A1SMY9, EC 4.1.1.37
  uroporphyrinogen III + 4 H(+) = coproporphyrinogen III + 4 CO2 [RHEA:19865]
  Location: Cytoplasm
  Function: Catalyzes the decarboxylation of four acetate groups of uroporphyrinogen-III to yield coproporphyrinogen-III.
  Evidence for the pathway: by sequence model
